N(6),N(6)-dimethyl-L-lysyl(36)-[histone H3] (cpd43302) in ModelSEED biochemistry

Formed in:
- O2 + 2-Oxoglutarate + N(6),N(6),N(6)-trimethyl-L-lysyl(36)-[histone H3] <=> CO2 + Succinate + Formaldehyde + N(6),N(6)-dimethyl-L-lysyl(36)-[histone H3] (rxn54829)
- 2 S-Adenosyl-L-methionine + L-lysyl(36)-[histone H3] <=> 2 S-Adenosyl-homocysteine + 2 H+ + N(6),N(6)-dimethyl-L-lysyl(36)-[histone H3] (rxn54846)
- S-Adenosyl-L-methionine + N(6)-methyl-L-lysyl(36)-[histone H3] <=> S-Adenosyl-homocysteine + H+ + N(6),N(6)-dimethyl-L-lysyl(36)-[histone H3] (rxn54848)
Consumed in:
- O2 + 2-Oxoglutarate + N(6),N(6)-dimethyl-L-lysyl(36)-[histone H3] <=> CO2 + Succinate + Formaldehyde + N(6)-methyl-L-lysyl(36)-[histone H3] (rxn49432)
- 2 O2 + 2 2-Oxoglutarate + N(6),N(6)-dimethyl-L-lysyl(36)-[histone H3] <=> 2 CO2 + 2 Succinate + 2 Formaldehyde + L-lysyl(36)-[histone H3] (rxn51479)
- S-Adenosyl-L-methionine + N(6),N(6)-dimethyl-L-lysyl(36)-[histone H3] <=> S-Adenosyl-homocysteine + H+ + N(6),N(6),N(6)-trimethyl-L-lysyl(36)-[histone H3] (rxn54849)